Reaction: (2E,7Z,10Z,13Z)-hexadecatetraenoyl-CoA + FADH2 = (7Z,10Z,13Z)-hexadecatrienoyl-CoA + FAD
Not balanced or not checked.

The same reaction in each source database:
- BiGG: Flavin adenine dinucleotide reduced + (2E,7Z,10Z,13Z)-hexadecatetraenoyl-CoA = Flavin adenine dinucleotide oxidized + (7Z,10Z,13Z)-hexadecatrienoyl-CoA

Names: Acyl-CoA dehydrogenase (16:3(7Z,10Z,13Z))

Source identifiers: BiGG ACOADH163_7Z10Z13Z_m
MetaNetX MNXR154345
